Ortholog: bacilysin biosynthesis transaminase BacF
KEGG ortholog K19549
Symbol: bacF
EC: 2.6.1.-

Reactions catalysed
* 3-[(1R,2S,5R,6S)-5-Hydroxy-7-oxabicyclo[4.1.0]heptan-2-yl]-2-oxopropanoate + L-Phenylalanine <=> L-Dihydroanticapsin + Phenylpyruvate (R11068)

Pathways
* Biosynthesis of various antibiotics (map00998)
* Metabolic pathways (map01100)
* Biosynthesis of secondary metabolites (map01110)

Modules
* Bacilysin biosynthesis, prephenate => bacilysin (M00787)

Genes in model organisms
* Bacillus subtilis subsp. subtilis 168: ywfG

Cross-references
* COG: COG0436

References
* Mahlstedt SA and Walsh CT. Investigation of anticapsin biosynthesis reveals a four-enzyme pathway to tetrahydrotyrosine in Bacillus subtilis. Biochemistry 49:912-23 (2010) doi:10.1021/bi9021186
* Ozcengiz G and Ogulur I. Biochemistry, genetics and regulation of bacilysin biosynthesis and its significance more than an antibiotic. N Biotechnol 32:612-9 (2015) doi:10.1016/j.nbt.2015.01.006
